Reaction: aldehydo-D-mannose 6-phosphate (MNXM735946) + phosphoenolpyruvate (MNXM73) + H2O (WATER) = 3-deoxy-D-glycero-beta-D-galacto-non-2-ulopyranosonate 9-phosphate (MNXM741783) + phosphate (MNXM9)
Mass and charge balanced.
Compounds:
- aldehydo-D-mannose 6-phosphate (MNXM735946; chebi:231735), C6H11O9P, charge -2, SMILES O=C[C@@H](O)[C@@H](O)[C@H](O)[C@H](O)COP(=O)([O-])[O-]
- phosphoenolpyruvate (MNXM73; chebi:58702), C3H2O6P, charge -3, SMILES C=C(OP(=O)([O-])[O-])C(=O)[O-]
- H2O (WATER; mnx:WATER), H2O, charge 0, SMILES [H]O[H]
- 3-deoxy-D-glycero-beta-D-galacto-non-2-ulopyranosonate 9-phosphate (MNXM741783; chebi:90987), C9H14O12P, charge -3, SMILES O=C([O-])[C@]1(O)C[C@H](O)[C@@H](O)[C@H]([C@H](O)[C@H](O)COP(=O)([O-])[O-])O1
- phosphate (MNXM9; chebi:43474), HO4P, charge -2, SMILES [H]OP(=O)([O-])[O-]

The same reaction in each source database:
- Rhea: aldehydo-D-mannose 6-phosphate + phosphoenolpyruvate + H2O = 3-deoxy-D-glycero-beta-D-galacto-non-2-ulopyranosonate 9-phosphate + phosphate

Names: 3-deoxy-D-glycero-D-galacto-nononate 9-phosphate synthase
EC numbers: 2.5.1.132 (3-deoxy-D-glycero-D-galacto-nononate 9-phosphate synthase)
Source identifiers: Rhea 49200
MetaNetX MNXR198089
